2-Chloro-3-oxoadipate (cpd09315) in ModelSEED biochemistry

formula C6H5ClO5, charge -2, mass 192.0; SMILES O=C([O-])CCC(=O)C(Cl)C(=O)[O-]; InChIKey YJYHEBUTQYISNJ-UHFFFAOYSA-L

KEGG C12836; MetaCyc CPD-8827

Formed in:
- 2 NADH + H+ + 2,5-Dichloro-4-oxohex-2-enedioate <=> 2 NAD + Cl- + 2-Chloro-3-oxoadipate (rxn04663, EC 1.3.1.32)
Consumed in:
- H2O + 2-Chloro-3-oxoadipate => Succinate + H+ + Chloroacetic acid (rxn04670)
- 2-Chloro-3-oxoadipate => Succinate + Chloroacetic acid (rxn07171)